bis((2-oxindol-3-ylimino)-2-(2-aminoethyl)pyridine-N,N')copper(II)
Homo sapiens, Comparative Toxicogenomics Database, MeSH C542674

Bis((2-oxindol-3-ylimino)-2-(2-aminoethyl)pyridine-N,N')copper(II) affects the localization of protein:
- TP53 (PMID 21548882)

Bis((2-oxindol-3-ylimino)-2-(2-aminoethyl)pyridine-N,N')copper(II) results in increased expression of protein:
- TP53 (PMID 21548882)

Interactions in context:
- MAPK14 protein promotes the reaction [bis((2-oxindol-3-ylimino)-2-(2-aminoethyl)pyridine-N,N')copper(II) results in increased expression of TP53 protein] (PMID 21548882)
- PRKAA2 protein promotes the reaction [bis((2-oxindol-3-ylimino)-2-(2-aminoethyl)pyridine-N,N')copper(II) affects the localization of TP53 protein] (PMID 21548882)
- PRKAA2 protein promotes the reaction [bis((2-oxindol-3-ylimino)-2-(2-aminoethyl)pyridine-N,N')copper(II) results in increased expression of TP53 protein] (PMID 21548882)
- SOD1 protein inhibits the reaction [bromopyruvate promotes the reaction [bis((2-oxindol-3-ylimino)-2-(2-aminoethyl)pyridine-N,N')copper(II) results in increased expression of TP53 protein]] (PMID 21548882)
- SOD1 protein results in decreased susceptibility to [bromopyruvate co-treated with bis((2-oxindol-3-ylimino)-2-(2-aminoethyl)pyridine-N,N')copper(II)] (PMID 21548882)
- bromopyruvate promotes the reaction [bis((2-oxindol-3-ylimino)-2-(2-aminoethyl)pyridine-N,N')copper(II) results in increased expression of TP53 protein] (PMID 21548882)
- Glucose inhibits the reaction [bis((2-oxindol-3-ylimino)-2-(2-aminoethyl)pyridine-N,N')copper(II) results in increased expression of TP53 protein] (PMID 21548882)
- monomethyl succinate inhibits the reaction [bis((2-oxindol-3-ylimino)-2-(2-aminoethyl)pyridine-N,N')copper(II) results in increased expression of TP53 protein] (PMID 21548882)
- [Tretinoin results in increased uptake of Glucose] inhibits the reaction [bis((2-oxindol-3-ylimino)-2-(2-aminoethyl)pyridine-N,N')copper(II) results in increased expression of TP53 protein] (PMID 21548882)
